Reaction: NADH + MK-8 + H(+) = Menaquinol 8 + NAD(+)
Mass and charge balanced.
Compounds:
- NADH (MNXM10; chebi:57945), C21H27N7O14P2, charge -2, SMILES NC(=O)C1=CN([C@@H]2O[C@H](COP(=O)([O-])OP(=O)([O-])OC[C@H]3O[C@@H](N4C=NC5=C4N=CN=C5N)[C@H](O)[C@@H]3O)[C@@H](O)[C@H]2O)C=CC1
- MK-8 (MNXM1370053; chebi:205208), C51H72O2, charge 0, SMILES CC(C)=CCCC(C)=CCCC(C)=CCCC(C)=CCCC(C)=CCCC(C)=CCCC(C)=CCCC(C)=CCC1=C(C)C(=O)C2=C(C=CC=C2)C1=O
- H(+) (MNXM1; mnx:PROTON), H, charge 1, SMILES [H+]
- Menaquinol 8 (MNXM1368769; biggM:mql8), C51H74O2, charge 0, SMILES CC(C)=CCCC(C)=CCCC(C)=CCCC(C)=CCCC(C)=CCCC(C)=CCCC(C)=CCCC(C)=CCC1=C(O)C2=C(C=CC=C2)C(O)=C1C
- NAD(+) (MNXM8; chebi:57540), C21H26N7O14P2, charge -1, SMILES NC(=O)C1=CC=C[N+]([C@@H]2O[C@H](COP(=O)([O-])OP(=O)([O-])OC[C@H]3O[C@@H](N4C=NC5=C4N=CN=C5N)[C@H](O)[C@@H]3O)[C@@H](O)[C@H]2O)=C1

The same reaction in each source database:
- BiGG: Menaquinol 8 + Nicotinamide adenine dinucleotide = H+ + Menaquinone 8 + Nicotinamide adenine dinucleotide - reduced

Names: NADH dehydrogenase (menaquinone-8 & 0 protons)

Source identifiers: BiGG NADH10
MetaNetX MNXR195508
